Chlorogenic Acid
Bos taurus, Comparative Toxicogenomics Database, MeSH D002726

Chlorogenic Acid binds to protein:
- ALB (PMID 17383242)

Chlorogenic Acid results in decreased activity of protein:
- LPO (PMID 28594102)

Interactions in context:
- Chlorogenic Acid inhibits the reaction [perhydroxyl radical results in decreased activity of ALPI protein] (PMID 17705259)
- Chlorogenic Acid inhibits the reaction [Reactive Oxygen Species results in decreased activity of ALPI protein] (PMID 17705259)
- Chlorogenic Acid inhibits the reaction [gamma-Aminobutyric Acid results in increased activity of [GABRA1 protein binds to GABRB1 protein]] (PMID 14664509)
